Wdfy4: innate immunity interactions
Curated in InnateDB. Organism: Mus musculus.

- Complex of 12 interactors (physical association). pull down, B cell, B-lymphoma cell line, PMID 21186367